EC 4.4.1.9: L-3-cyanoalanine synthase (BRENDA) (part 1 of 2)
Reaction: L-cysteine + hydrogen cyanide = L-3-cyanoalanine + hydrogen sulfide
Class: Lyases > Carbon-sulfur lyases > Carbon-sulfur lyases (only sub-subclass identified to date)
Synonyms: AtcysC1, beta-CAS, beta-cyano-L-alanine synthase, beta-cyanoalanine synthase, beta-cyanoalanine synthetase, Bsas3, BsasA, BsasB, CAS, CAS1, CAS2, cyanoalanine synthase, CYS-C1, L-cysteine hydrogen-sulfide-lyase, L-cysteine: hydrogen sulphide lyase, O-acetyl-L-serine sulfhydrylase, PCAS-1, PCAS-2, synthase,.beta.-cyanoalanine, Tu-CAS
KEGG pathways: Biosynthesis of secondary metabolites; Cyanoamino acid metabolism; Cysteine and methionine metabolism; Microbial metabolism in diverse environments; Sulfur metabolism
MetaCyc pathways: L-cysteine biosynthesis I; cyanide degradation; cyanide detoxification I; ethiin metabolism
BRENDA pathways: cysteine metabolism

Protein:
- Lupinus sp., Vicia sativa subsp. nigra, Lathyrus latifolius, Sorghum bicolor, Sorghum bicolor subsp. drummondii, Chromobacterium violaceum, Escherichia coli, Priestia megaterium, Chlorella sp., Paropsis atomaria, Hevea brasiliensis, Xanthium pennsylvanicum, Spinacia oleracea, Digitaria ischaemum, Zonocerus variegatus, Oryza sativa, Triticum aestivum, Arabidopsis thaliana, Pieris rapae [Ikegami 1989, Ikegami 1988a, Wurtele 1984, Macadam 1984, Akopyan 1975, Hendickson 1971, Guilbault 1972, Castric 1971, Hendrickson 1968, Hendrickson 1969, Tsai 1978, Nahrstedt 1986, Selmar 1988, Maruyama 1998, Hasegawa 1995, Warrilow 2002, Abdallah 2006, Ogunlabi 2007, Lai 2009, Gupta 2010, Machingura 2010, Garcia 2010, Garcia 2014, Stauber 2012]
- L. cv. Medina; Spinacia oleracea [Warrilow 2000]
- L. cv. Samsun; Nicotiana tabacum [Liang 2003]
- L. cv. Samsun, isoenzyme CAS1; Nicotiana tabacum [Liang 2001]
- apple; Malus sylvestris [Yip 1988]
- avocado; Persea americana [Yip 1988]
- barley; Hordeum vulgare [Wurtele 1985, Hasegawa 1995]
- barnyard grass; Echinochloa crus-galli [Chon 2008]
- cabbage looper moth; Trichoplusia ni [Meyers. 1991]
- carnation flower; Dianthus caryophyllus [Manning 1986]
- cucumber; Cucumis sativus [Hasegawa 1995]
- cv. Danshaku; Solanum tuberosum [Maruyama 2000]
- cv. Micro-Tom; Solanum lycopersicum [Takahashi 2006]
- cv. XZX 45; Oryza sativa [Yu 2012]
- immobilization of enzyme; Vicia sativa [Svenson 1977]
- leek; Allium ampeloprasum [Wurtele 1984]
- maize; Zea mays [Wurtele 1984, Stulen 1979]
- onion; Allium cepa [Hasegawa 1995]
- pea; Pisum sativum [Wurtele 1984]
- potato; Solanum tuberosum [Wen 1997]
- rice; Oryza sativa [Hasegawa 1995]
- rubber tree; Hevea brasiliensis [Kongsawadworakul 2009]
- southern armyworm; Spodoptera eridania [Meyers. 1991]
- spinach; Spinacia oleracea [Ikegami 1988b]
- 107363798 (T1KF23) (cv. Prelude, gene Tu-CAS); Tetranychus urticae [Wybouw 2014]
- A0A0U3QZ45, A0A0U3S5Y4, A0A0U3SCD8 (A0A0U3QZ45: isoform BSAS3; A0A0U3S5Y4: isoform BSAS2; A0A0U3SCD8: isoform BSAS1); Pieris rapae [van Ohlen 2016]
- A0A220K813, A0A220K835 (A0A220K813: isoform BSAS2b; A0A220K835: isoform BSAS2a); Spodoptera littoralis [Herfurth 2017]
- A0A220K819, A0A220K8E3 (A0A220K819: isoform BSAS2; A0A220K8E3: isoform BSAS3); Colias croceus [Herfurth 2017]
- A0A220K8A8 (isoform BSAS2); Zygaena filipendulae [Herfurth 2017]
- A0A220K8C9, A0A220K8D1, A0A220K8D8 (A0A220K8C9: isoform BSAS2; A0A220K8D1: isoform BSAS3; A0A220K8D8: isoform BSAS1); Anthocharis cardamines [Herfurth 2017]
- A0A220K8D2, A0A220K8F1, A0A220K8J3 (A0A220K8D2: isoform BSAS1; A0A220K8F1: isoform BSAS3; A0A220K8J3: isoform BSAS2); Aporia crataegi [Herfurth 2017]
- A0A220K8H3 (isoform BSAS2); Gonepteryx rhamni [Herfurth 2017]
- B0FTX3, E3VVM4 (B0FTX3: cysteine synthase showing beta-cyanoalanine synthase capabilities with a beta-cyanoalanine synthase/cysteine synthase activity ratio of 11; E3VVM4: bifunctional beta-cyanoalanine synthase/cysteine synthase with a beta-cyanoalanine synthase/cysteine synthase activity ratio of 72); Manihot esculenta [Marrero-Degro 2011]
- BSAS2 (A0A220K8B9) (isoform BSAS2); Plutella xylostella [Herfurth 2017]
- CAS2 (Q1KLZ1), CAS1 (Q1KLZ2) (CAS2 (Q1KLZ1): cv. Fuji; CAS1 (Q1KLZ2): cv. Fuji); Malus domestica [Han 2007]
- CYSC (Q43153); Spinacia oleracea [Hatzfeld 2000]
- CYSC1 (Q9S757); Arabidopsis thaliana [Yamaguchi 2000, Hatzfeld 2000]
- GLYMA_09G258000 (I1L6I6); Glycine max [Yi 2012]
- PCAS-1 (Q76MX2), PCAS-2 (Q9FS29) (PCAS-1 (Q76MX2): cv. Danshaku; PCAS-2 (Q9FS29): cv. Danshaku); Solanum tuberosum [Maruyama 2001]
- Q84IF9; Geobacillus stearothermophilus [Omura 2003]

Reaction and mechanism:
- L-cysteine + hydrogen cyanide = L-3-cyanoalanine + hydrogen sulfide (stereochemistry); Lupinus sp. [Tsai 1978]

Natural substrates and products:
- the enzyme is also active with O-acetyl-L-serine, EC 2.5.1.47, but the L-3-cyanoalanine forming activity is highly preferred; Tetranychus urticae [Wybouw 2014]
- chloroalanine + sulfide -> L-cysteine + Cl-; Spinacia oleracea [Warrilow 2002]
- L-cysteine + HCN -> ?; Vicia sativa subsp. nigra, Lupinus sp., Dianthus caryophyllus, Hevea brasiliensis, Persea americana, Malus sylvestris [Ikegami 1989, Akopyan 1975, Manning 1986, Selmar 1988, Yip 1988]
- L-cysteine + HCN -> ? (CN- tolerance in insects); Trichoplusia ni, Spodoptera eridania [Meyers. 1991]
- L-cysteine + HCN -> ? (detoxification of cyanide in plants and first step of L-asparagine biosynthesis); Lupinus sp. [Ikegami 1989]
- L-cysteine + HCN -> sulfide + L-3-cyanoalanine; Spinacia oleracea, Solanum tuberosum, Geobacillus stearothermophilus, Arabidopsis thaliana, Nicotiana tabacum [Warrilow 2000, Maruyama 2001, Omura 2003, Warrilow 2002, Maruyama 2000, Yamaguchi 2000, Hatzfeld 2000, Liang 2001, Liang 2003]
- L-cysteine + HCN => H2S + L-3-cyanoalanine; Priestia megaterium [Gupta 2010]
- L-cysteine + hydrogen cyanide -> hydrogen sulfide + L-3-cyanoalanine; Oryza sativa, Tetranychus urticae, Glycine max, Arabidopsis thaliana [Yu 2012, Wybouw 2014, Yi 2012, Garcia 2014]
- L-cysteine + hydrogen cyanide -> hydrogen sulfide + L-3-cyanoalanine (larvae incorporate cyanide into beta-cyanoalanine and thiocyanide); Pieris rapae [Stauber 2012]
- O-acetyl-L-serine + CN- -> acetate + L-3-cyanoalanine; Geobacillus stearothermophilus [Omura 2003]
- O-acetyl-L-serine + sulfide -> L-cysteine + acetate; Spinacia oleracea, Solanum tuberosum, Arabidopsis thaliana [Warrilow 2000, Maruyama 2001, Warrilow 2002, Maruyama 2000, Yamaguchi 2000]
- O-acetyl-L-serine + sulfide -> L-cysteine + acetate (0.3% of activity with L-cysteine); Spinacia oleracea [Hatzfeld 2000]
- O-acetyl-L-serine + sulfide -> L-cysteine + acetate (0.6% of activity with L-cysteine); Arabidopsis thaliana [Hatzfeld 2000]

Substrates and products:
- formation of S-hydroxyethylcysteine with cysteine or chloroalanine as amino-acid substrate, some small thiols, methanethiol, ethanethiol: replacing agent; Lupinus sp. [Akopyan 1975]
- the enzyme displays a 230fold higher catalytic efficiency with Cys than O-acetylserine, cf. EC 2.5.1.47; Glycine max [Yi 2012]
- 3-chloro-L-alanine + HCN => ?; Lupinus sp. [Ikegami 1989]
- chloroalanine + sulfide -> L-cysteine + Cl-; Spinacia oleracea [Warrilow 2000]
- L-cysteine + 2-mercaptoethanol -> ?; Lupinus sp. [Ikegami 1989]
- L-cysteine + CN- -> sulfide + L-3-cyanoalanine; Digitaria ischaemum [Abdallah 2006]
- L-cysteine + HCN -> ? (assay at pH 8.9, 35°C); Hevea brasiliensis [Kongsawadworakul 2009]
- L-cysteine + HCN -> H2S + L-3-cyanoalanine; Malus domestica, Hevea brasiliensis [Han 2007, Kongsawadworakul 2009]
- L-cysteine + HCN -> sulfide + L-3-cyanoalanine; Oryza sativa, Echinochloa crus-galli [Lai 2009, Chon 2008]
- L-cysteine + HCN -> sulfide + L-3-cyanoalanine (73% of activity with chloroanaline); Spinacia oleracea [Warrilow 2000]
- L-cysteine + HCN => H2S + L-3-cyanoalanine; Lupinus sp., Lathyrus latifolius, Spinacia oleracea, Hordeum vulgare, Pisum sativum, Zea mays, Allium ampeloprasum, Sorghum bicolor, Sorghum bicolor subsp. drummondii, Chromobacterium violaceum, Vicia sativa, Escherichia coli, Priestia megaterium, Chlorella sp., Dianthus caryophyllus, Paropsis atomaria, Hevea brasiliensis, Persea americana, Malus sylvestris, Solanum tuberosum, Trichoplusia ni, Spodoptera eridania [Ikegami 1989, Ikegami 1988a, Ikegami 1988b, Wurtele 1985, Wurtele 1984, Macadam 1984, Svenson 1977, Akopyan 1975, Hendickson 1971, Guilbault 1972, Castric 1971, Hendrickson 1968, Hendrickson 1969, Tsai 1978, Stulen 1979, Manning 1986, Nahrstedt 1986, Selmar 1988, Yip 1988, Wen 1997, Meyers. 1991]
- L-cysteine + hydrogen cyanide -> hydrogen sulfide + L-3-cyanoalanine; Pieris rapae [Stauber 2012]
- L-cysteine + hydrogen cyanide -> hydrogen sulfide + L-3-cyanoalanine (the enzyme forms an alpha-aminoacrylate reaction intermediate from L-Cys); Glycine max [Yi 2012]
- L-cysteine + hydrogen cyanide -> L-3-cyanoalanine + hydrogen sulfide; Pieris rapae, Colias croceus, Gonepteryx rhamni, Zygaena filipendulae, Spodoptera littoralis, Plutella xylostella, Anthocharis cardamines, Aporia crataegi [van Ohlen 2016, Herfurth 2017]
- L-cysteine + KCN -> L-3-cyanoalanin + K2S; Lupinus sp., Arabidopsis thaliana, Spinacia oleracea [Ikegami 1989, Yamaguchi 2000, Hatzfeld 2000]
- L-cysteine + KCN -> L-3-cyanoalanine + K2S; Arabidopsis thaliana [Yamaguchi 2000]
- L-cysteine + methanethiol -> S-methyl-L-cysteine + ?; Vicia sativa subsp. nigra, Spinacia oleracea [Ikegami 1989, Ikegami 1988b]
- L-cysteine + NaCN -> L-3-cyanoalanin + Na2S; Spinacia oleracea, Solanum tuberosum, Arabidopsis thaliana, Zonocerus variegatus [Ikegami 1988b, Maruyama 2001, Yamaguchi 2000, Hatzfeld 2000, Ogunlabi 2007]
- L-cysteine + pyrazole -> beta-(pyrazol-1-yl)-L-alanine + ?; Spinacia oleracea [Ikegami 1988b]
- O-acetyl-L-serine + benzylmercaptan -> S-benzyl-L-cysteine + acetate; Geobacillus stearothermophilus [Omura 2003]
- O-acetyl-L-serine + ethylmercaptan -> S-ethyl-L-cysteine + acetate; Geobacillus stearothermophilus [Omura 2003]
- O-acetyl-L-serine + methylmercaptan -> S-methyl-L-cysteine + acetate; Geobacillus stearothermophilus [Omura 2003]
- O-acetyl-L-serine + phenol -> S-phenyl-L-serine + acetate; Geobacillus stearothermophilus [Omura 2003]
- O-acetyl-L-serine + phenylmercaptan -> S-phenyl-L-cysteine + acetate; Geobacillus stearothermophilus [Omura 2003]
- O-acetyl-L-serine + propylmercaptan -> S-propyl-L-cysteine + acetate; Geobacillus stearothermophilus [Omura 2003]
- O-acetyl-L-serine + sulfide -> L-cysteine + acetate (2.35% of activity with chloroanaline); Spinacia oleracea [Warrilow 2000]
- O-acetyl-L-serine + sulfide -> L-cysteine + acetate (970% of activity with potassium cyanide); Geobacillus stearothermophilus [Omura 2003]
- O-acetylserine + H2S -> cysteine + acetic acid; Lupinus sp. [Hendickson 1971]
- O-acetylserine + H2S => cysteine + acetic acid; Spinacia oleracea [Ikegami 1988b]
- O-acetylserine + HCN -> beta-cyanoalanine + acetic acid; Spinacia oleracea [Ikegami 1988b]
- O-acetylserine + HCN => beta-cyanoalanine + acetic acid; Lupinus sp. [Hendickson 1971]

Cofactors:
- no cofactors required; Lupinus sp. [Hendrickson 1969]
- pyridoxal 5'-phosphate; Spinacia oleracea, Geobacillus stearothermophilus, Solanum tuberosum, Arabidopsis thaliana, Nicotiana tabacum, Oryza sativa, Echinochloa crus-galli, Tetranychus urticae [Warrilow 2000, Omura 2003, Maruyama 2000, Yamaguchi 2000, Liang 2001, Liang 2003, Lai 2009, Chon 2008, Wybouw 2014]
- pyridoxal 5'-phosphate (1 mol per mol of subunit); Lathyrus latifolius, Spinacia oleracea [Ikegami 1988a, Ikegami 1988b]
- pyridoxal 5'-phosphate (1 mol per mol protein); Lupinus sp. [Akopyan 1975]
- pyridoxal 5'-phosphate (1.7 mol per mol of enzyme); Chromobacterium violaceum [Macadam 1984]
- pyridoxal 5'-phosphate (binding site determination, each monomer consists of two mixed alpha/eta domains with a pyridoxal 5'-phosphate cofactor at the active site separating the two halves); Glycine max [Yi 2012]
- pyridoxal 5'-phosphate (contains 1 mol of pyridoxal 5'-phosphate per mol of protein); Priestia megaterium [Gupta 2010]
- pyridoxal 5'-phosphate (firmly bound); Lupinus sp. [Ikegami 1989]
- pyridoxal 5'-phosphate (sequence contains a pyridoxal-5'-phosphate binding motif); Pieris rapae [van Ohlen 2016]

Metals and ions:
- Ca2+ (slight stimulation); Chromobacterium violaceum [Macadam 1984]
- K+ (stimulates); Chromobacterium violaceum [Macadam 1984]
- Zn2+ (slight stimulation); Chromobacterium violaceum [Macadam 1984]

Activators (+):
- CAS1 and CAS2 mRNAs are coordinately induced during the ripening process of apple fruits, enzyme activity is also enhanced as the fruit ripens, although this increase is not as dramatic as the mRNA induction pattern, genes also activated effectively by mechanical wounding; Malus domestica [Han 2007]
- induction of CAS expression by cell wall protein with elicitin activity from Pythium oligandrum, coincides with ethylene production and may be induced by it. No significant induction at 4 h by abiotic stresses like bovine serum albumin, NaCl, mechanical wounding, drought, heat shocks, osmotic stress by mannitol and glucose, and dark treatments. Only very low level of induction of expression by cold stress, no induction with either salicylic acid or methyl jasmonate, no up-regulation by synthetic chemical 2,6-dichloroisonicotinic acid; Solanum lycopersicum [Takahashi 2006]
- 1-amino-cyclopropane-1-carboxylate (induces CAS expression); Solanum lycopersicum [Takahashi 2006]
- 1-aminocyclopropane-1-carboxylic acid (stimulates); Solanum tuberosum [Wen 1997]
- 2,4-D (activates CAS expression at 10 mM, 2,4-D is a synthetic auxin); Oryza sativa [Lai 2009]
- 3-allyloxy-1,2-benzisothiazole-1,1-dioxide (co-induction by cell wall protein with elicitin activity from Pythium oligandrum and 3-allyloxy-1,2-benzisothiazole-1,1-dioxide); Solanum lycopersicum [Takahashi 2006]
- auxin (upregulates CAS expression); Oryza sativa [Lai 2009]
- benzo(1,2,3)thiadiazole-7-carbothioic acid S-methyl ester; Solanum lycopersicum [Takahashi 2006]
- brassinolide (increases CAS activity at 0.01 mM); Echinochloa crus-galli [Chon 2008]
- ethylene; Malus domestica [Han 2007]
- ethylene (activates mitochondrial enzyme); Hordeum vulgare, Oryza sativa, Xanthium pennsylvanicum [Hasegawa 1995]
- L-asparagine; Priestia megaterium [Gupta 2010]
- L-cysteine; Priestia megaterium [Gupta 2010]
- L-serine; Priestia megaterium [Gupta 2010]
- quinclorac (increases CAS activity at 0.1 mM); Echinochloa crus-galli [Chon 2008]
- validamycin A; Solanum lycopersicum [Takahashi 2006]

Inhibitors (-):
- 3-aminopropionate; Lupinus sp. [Akopyan 1975]
- 3-chloro-L-alanine (substrate inhibition); Spinacia oleracea [Warrilow 2000]
- aminooxyacetic acid; Chromobacterium violaceum, Lupinus sp. [Macadam 1984, Akopyan 1975]
- benzoic acid; Chromobacterium violaceum [Macadam 1984]
- Beta-cyano-L-alanine; Chromobacterium violaceum [Macadam 1984]
- chloroalanine (uncompetitive vs. L-cysteine); Spinacia oleracea [Warrilow 2002]
- cyanide; Oryza sativa [Lai 2009]
- cyanoalanine (uncompetitive vs. O-acetyl-L-serine, noncompetitive vs. chloroalanine and L-cysteine); Spinacia oleracea [Warrilow 2002]
- EDTA; Chromobacterium violaceum [Macadam 1984]
- ethylene (down-regulates CAS expression in etiolated rice seedlings); Oryza sativa [Lai 2009]
- HgCl2; Lupinus sp. [Hendrickson 1969]
- homocysteine (uncompetitive vs. O-acetyl-L-serine, noncompetitive vs. chloroalanine and L-cysteine); Spinacia oleracea [Warrilow 2002]
- hydroxylamine; Lathyrus latifolius [Ikegami 1988a]
- hydroxylamine (slight); Chromobacterium violaceum, Lupinus sp. [Macadam 1984, Hendrickson 1969]
- iodoacetamide; Chromobacterium violaceum, Lupinus sp. [Macadam 1984, Hendrickson 1969]
- iodoacetic acid; Chromobacterium violaceum, Lupinus sp. [Macadam 1984, Hendrickson 1969]
- KCN (high concentrations); Chromobacterium violaceum [Macadam 1984]
- KCN (uncompetitive vs. O-acetyl-L-serine, noncompetitive vs. L-cysteine); Spinacia oleracea [Warrilow 2002]
- L-cysteine (high concentrations); Chromobacterium violaceum [Macadam 1984]
- L-cysteine (substrate inhibition); Spinacia oleracea [Warrilow 2000]
- L-methionine; Chromobacterium violaceum [Macadam 1984]
- N-ethylmaleimide; Lupinus sp. [Hendrickson 1969]
- NaBH4; Chromobacterium violaceum, Lupinus sp. [Macadam 1984, Akopyan 1975, Hendickson 1971, Hendrickson 1969]
- O-acetyl-L-serine; Chromobacterium violaceum [Macadam 1984]
- O-acetyl-L-serine (substrate inhibition); Spinacia oleracea [Warrilow 2000]
- O-acetyl-L-serine (uncompetitive vs. O-acetyl-L-serine, noncompetitive vs. chloroalanine); Spinacia oleracea [Warrilow 2002]
- p-chloromercuribenzoate; Chromobacterium violaceum, Lupinus sp. [Macadam 1984, Hendrickson 1969]
- salicylic acid; Solanum tuberosum [Wen 1997]
- Semicarbazide (slight); Chromobacterium violaceum [Macadam 1984]
- Sodium borohydride; Lathyrus latifolius [Ikegami 1988a]
- sodium thiocyanate (uncompetitive vs. O-acetyl-L-serine); Spinacia oleracea [Warrilow 2002]
- sulfhydryl reagents; Chromobacterium violaceum [Macadam 1984]

Ki:
- 0.86 mM for cyanoalanine (vs. O-acetyl-L-serine); Spinacia oleracea [Warrilow 2002]
- 0.87 mM for KCN (vs. O-acetyl-L-serine); Spinacia oleracea [Warrilow 2002]
- 1.29 mM for homocysteine (vs. O-acetyl-L-serine); Spinacia oleracea [Warrilow 2002]
- 1.45 mM for sodium thiocyanate (vs. O-acetyl-L-serine); Spinacia oleracea [Warrilow 2002]
- 10.1 mM for homocysteine (vs. L-cysteine); Spinacia oleracea [Warrilow 2002]
- 15.1 mM for sodium thiocyanate (vs. L-cysteine); Spinacia oleracea [Warrilow 2002]
- 2.27 mM for chloroalanine (vs. L-cysteine); Spinacia oleracea [Warrilow 2002]
- 2.59 mM for KCN (vs. chloroalanine); Spinacia oleracea [Warrilow 2002]
- 30 mM for cyanoalanine (vs. L-cysteine); Spinacia oleracea [Warrilow 2002]
- 38.1 mM for O-acetyl-L-serine (26°C, pH 9.8); Spinacia oleracea [Warrilow 2000]
- 5 mM for O-acetyl-L-serine (vs. chloroalanine); Spinacia oleracea [Warrilow 2002]
- 5.22 mM for L-cysteine (26°C, pH 9.8); Spinacia oleracea [Warrilow 2000]
- 5.93 mM for cyanoalanine (vs. chloroalanine); Spinacia oleracea [Warrilow 2002]
- 6.9 mM for 3-chloro-L-alanine (26°C, pH 9.8); Spinacia oleracea [Warrilow 2000]
- 9.04 mM for sodium thiocyanate (vs. chloroalanine); Spinacia oleracea [Warrilow 2002]
- 9.9 mM for homocysteine (vs. chloroalanine); Spinacia oleracea [Warrilow 2002]

IC50:
- 20 mM for cyanide (recombinant enzyme from Arabidopsis thaliana); Oryza sativa [Lai 2009]
- 40 mM for cyanide (recombinant enzyme from Saccharomyces cerevisiae); Oryza sativa [Lai 2009]

KM:
- 0.02 mM for hydrogen sulfide (pH 8.5, 31°C); Gonepteryx rhamni, Plutella xylostella [Herfurth 2017]
- 0.02 mM for KCN (30°C, pH 10.0); Arabidopsis thaliana [Yamaguchi 2000]
- 0.03 mM for hydrogen sulfide (pH 8.5, 31°C); Colias croceus, Zygaena filipendulae, Spodoptera littoralis, Anthocharis cardamines [Herfurth 2017]
- 0.04 mM for hydrogen sulfide (pH 8.5, 31°C); Aporia crataegi [Herfurth 2017]
- 0.04 mM for Na2S (30°C, pH 8.0); Arabidopsis thaliana [Yamaguchi 2000]
- 0.06 mM for KCN; Arabidopsis thaliana [Hatzfeld 2000]
- 0.1 mM for KCN; Spinacia oleracea [Hatzfeld 2000]
- 0.13 mM for CN- (pH 8.5); Solanum tuberosum [Maruyama 2001]
- 0.134 mM for O-acetyl-L-serine (pH 7.5); Solanum tuberosum [Maruyama 2001]
- 0.14 mM for L-cysteine (30°C, pH 10.0); Arabidopsis thaliana [Yamaguchi 2000]
- 0.16 mM for hydrogen sulfide (pH 8.5, 31°C); Colias croceus [Herfurth 2017]
- 0.18 mM for KCN; Lupinus sp. [Ikegami 1989]
- 0.235 mM for CN- (pH 8.5); Solanum tuberosum [Maruyama 2000]
- 0.26 mM for hydrogen cyanide (recombinant enzyme, pH 9.0, 25°C); Glycine max [Yi 2012]
- 0.26 mM for L-cysteine (pH 8.5, 31°C); Aporia crataegi [Herfurth 2017]
- 0.27 mM for HCN (wild type enzyme); Oryza sativa [Lai 2009]
- 0.278 mM for hydrogen sulfide (pH 8.5, 31°C); Pieris rapae [van Ohlen 2016]
- 0.29 mM for hydrogen sulfide (pH 8.5, 31°C); Spodoptera littoralis [Herfurth 2017]
- 0.31 mM for HCN (recombinant enzyme from Saccharomyces cerevisiae); Oryza sativa [Lai 2009]
- 0.312 mM for L-cysteine (pH 8.5, 37°C, recombinant His-tagged enzyme); Tetranychus urticae [Wybouw 2014]
- 0.37 mM for L-cysteine (pH 8.5, 31°C); Gonepteryx rhamni [Herfurth 2017]
- 0.39 mM for L-cysteine; Zonocerus variegatus [Ogunlabi 2007]
- 0.4 mM for L-cysteine; Spinacia oleracea [Warrilow 2002]
- 0.41 mM for L-cysteine (26°C, pH 9.8); Spinacia oleracea [Warrilow 2000]
- 0.41 mM for L-cysteine (pH 8.5, 31°C); Anthocharis cardamines [Herfurth 2017]
- 0.424 mM for L-cysteine (pH 8.5, 31°C); Pieris rapae [van Ohlen 2016]
- 0.44 mM for L-cysteine (pH 8.5, 31°C); Anthocharis cardamines [Herfurth 2017]
- 0.5 mM for cyanide; Vicia sativa subsp. nigra [Ikegami 1989]
- 0.51 mM for cyanide; Lathyrus latifolius [Ikegami 1988a]
- 0.52 mM for L-cysteine (pH 8.5, 31°C); Plutella xylostella [Herfurth 2017]
- 0.54 mM for chloroalanine; Spinacia oleracea [Warrilow 2002]
- 0.57 mM for cyanide; Zea mays [Stulen 1979]
- 0.58 mM for L-cysteine (pH 8.5, 31°C); Aporia crataegi [Herfurth 2017]
- 0.6 mM for 3-chloro-L-alanine (26°C, pH 9.8); Spinacia oleracea [Warrilow 2000]
- 0.6 mM for L-cysteine (pH 8.5, 31°C); Spodoptera littoralis [Herfurth 2017]
- 0.61 mM for hydrogen sulfide (pH 8.5, 31°C); Anthocharis cardamines [Herfurth 2017]
- 0.612 mM for L-cysteine (pH 8.5, 31°C); Pieris rapae [van Ohlen 2016]
- 0.66 mM for 2-mercaptoethanol; Lupinus sp. [Ikegami 1989]
- 0.67 mM for HCN (recombinant enzyme from Arabidopsis thaliana); Oryza sativa [Lai 2009]
- 0.73 mM for NaCN; Spinacia oleracea [Ikegami 1988b]
- 0.74 mM for L-cysteine (pH 8.5, 31°C); Zygaena filipendulae [Herfurth 2017]
- 0.75 mM for L-cysteine (pH 8.5, 31°C); Colias croceus [Herfurth 2017]
- 0.75 mM for Na2S (pH 7.5); Solanum tuberosum [Maruyama 2001]
- 0.81 mM for L-cysteine (recombinant enzyme, pH 9.0, 25°C); Glycine max [Yi 2012]
- 0.84 mM for L-cysteine (wild type enzyme); Oryza sativa [Lai 2009]
- 0.87 mM for cysteine; Lupinus sp. [Ikegami 1989]
- 0.91 mM for L-cysteine (recombinant enzyme from Saccharomyces cerevisiae); Oryza sativa [Lai 2009]
- 0.96 mM for L-cysteine (pH 8.5, 31°C); Anthocharis cardamines [Herfurth 2017]
- 1.07 mM for L-cysteine (pH 8.5, 31°C); Spodoptera littoralis [Herfurth 2017]
- 1.07 mM for L-cysteine (recombinant enzyme from Arabidopsis thaliana); Oryza sativa [Lai 2009]
- 1.27 mM for L-cysteine (pH 8.5, 31°C); Pieris rapae [van Ohlen 2016]
- 1.3 mM for O-acetyl-L-serine (pH 8.5); Solanum tuberosum [Maruyama 2000]
- 1.31 mM for L-cysteine (pH 8.5, 31°C); Aporia crataegi [Herfurth 2017]
- 1.5 mM for L-cysteine (pH 8.5, 31°C); Colias croceus [Herfurth 2017]
- 1.5-2 mM for Na2S (pH 7.5); Solanum tuberosum [Maruyama 2001]
- 1.6 mM for L-cysteine; Lathyrus latifolius [Ikegami 1988a]
- 1.95 mM for hydrogen sulfide (pH 8.5, 31°C); Anthocharis cardamines [Herfurth 2017]
- 10 mM for 2-mercaptoethanol; Lupinus sp. [Ikegami 1989]
- 10.5 mM for O-acetyl-L-serine; Spinacia oleracea [Warrilow 2002]
- 14.48 mM for O-acetyl-L-serine; Spinacia oleracea [Hatzfeld 2000]
- 2.14 mM for L-cysteine; Spinacia oleracea [Hatzfeld 2000]
- 2.14 mM for O-acetyl-L-serine (pH 7.5); Solanum tuberosum [Maruyama 2001]
- 2.3 mM for L-cysteine; Spinacia oleracea [Ikegami 1988b]
- 2.5 mM for L-cysteine; Lupinus sp. [Hendickson 1971, Hendrickson 1969]
- 2.54 mM for L-cysteine; Arabidopsis thaliana [Hatzfeld 2000]
- 2.56 mM for hydrogen sulfide (pH 8.5, 31°C); Aporia crataegi [Herfurth 2017]
- 2.6 mM for L-cysteine; Zea mays [Stulen 1979]
- 2.76 mM for L-cysteine (pH 8.5); Solanum tuberosum [Maruyama 2001]
- 2.82 mM for L-cysteine (pH 8.5); Solanum tuberosum [Maruyama 2000]
- 2.95 mM for hydrogen sulfide (pH 8.5, 31°C); Aporia crataegi [Herfurth 2017]
- 3.57 mM for Na2S; Spinacia oleracea [Hatzfeld 2000]
- 3.6 mM for L-cysteine; Vicia sativa subsp. nigra [Ikegami 1989]
- 39.88 mM for O-acetyl-L-serine; Arabidopsis thaliana [Hatzfeld 2000]
- 5.5 mM for cyanide; Lupinus sp. [Hendickson 1971, Hendrickson 1969]
- 55 mM for KCN; Lupinus sp. [Ikegami 1989]
- 6.25 mM for NaCN; Zonocerus variegatus [Ogunlabi 2007]
- 7.778 mM for hydrogen sulfide (pH 8.5, 31°C); Pieris rapae [van Ohlen 2016]
- 8.03 mM for O-acetyl-L-serine (30°C, pH 8.0); Arabidopsis thaliana [Yamaguchi 2000]
- 8.24 mM for Na2S; Arabidopsis thaliana [Hatzfeld 2000]
- 9.51 mM for Sulfide (pH 8.5); Solanum tuberosum [Maruyama 2000]
- 9.73 mM for O-acetyl-L-serine (26°C, pH 9.8); Spinacia oleracea [Warrilow 2000]

References:
[Ikegami 1989] Ikegami, F.; Takayama, K.; Kurihara, T.; Horiuchi, S.; Tajima, C.; Shirai, R.; Murakoshi, I. Purification and properties of beta-cyano-L-alanine synthase from Vicia angustifolia (1989), Phytochemistry, 28, 2285-2291.
[Ikegami 1988a] Ikegami, F.; Takayama, K.; Murakoshi, I. Purification and properties of beta-cyano-L-alanine synthase from Lathyrus latifolius (1988), Phytochemistry, 27, 3385-3389.
[Ikegami 1988b] Ikegami, F.; Takayama, K.; Tajima, Ch.; Murakoshi, I. Purification and properties of beta-cyano-L-alanine synthase from Spinacia oleracea (1988), Phytochemistry, 27, 2011-2016.
[Wurtele 1985] Wurtele, E.S.; Nikolau, B.J.; Conn, E.E. Subcellular and developmental distribution of beta-cyanoalanine synthase in barley leaves (1985), Plant Physiol., 78, 285-290.
[Wurtele 1984] Wurtele, E.S.; Nikolau, B.J.; Conn, E.E. Tissue distribution of beta-cyanolalanine synthase in leaves (1984), Plant Physiol., 75, 979-982.
[Macadam 1984] Macadam, A.M.; Knowles, C.J. Purification and properties of beta-cyano-L-alanine synthase from the cyanide-producing bacterium Chromobacterium violaceum (1984), Biochim. Biophys. Acta, 786, 123-132.
[Svenson 1977] Svenson, A.; Andersson, B. The application of cyanide-metabolizing enzymes to environmental control. I. Preparation and characterization of rhodanese and beta-cyanoalanine synthase, immobilized on solid supports (1977), Anal. Biochem., 83, 739-745.
[Akopyan 1975] Akopyan, T.N.; Braunstein, A.E.; v.Goryachenkova, E. beta-Cyanoalanine synthase: purification and characterization (1975), Proc. Natl. Acad. Sci. USA, 72, 1617-1621.
[Hendickson 1971] Hendickson, H.R.; Conn, E.E. beta-Cyanoalanine synthase (blue lupine) (1971), Methods Enzymol., 17B, 233-239.
[Guilbault 1972] Guilbault, G.G.; Gutknecht, W.F.; Kuan, S.S.; Cochran, R. Measurement of -cyanoalanine synthase activity using a sulfide ion selective electrode (1972), Anal. Biochem., 46, 200-208.
[Castric 1971] Castric, P.A.; Conn, E.E. Formation of -cyanoalanine by O-acetylserine sulfhydrylase (1971), J. Bacteriol., 108, 132-136.
[Hendrickson 1968] Hendrickson, H.R. The beta-cyanoalanine synthase of blue lupine (1968), Fed. Proc., 27, 593.
[Hendrickson 1969] Hendrickson, H.R.; Conn, E.E. Cyanide metabolism in higher plants. IV. Purification and properties of the beta-cyanolanine synthase of blue lupine (1969), J. Biol. Chem., 244, 2632-2640.
[Tsai 1978] Tsai, M.D.; Weaver, J.; Floss, H.G.; Conn, E.E.; Creveling, R.K.; Mazelis, M. Stereochemistry of the beta-cyanoalanine synthetase and S-alkylcysteine lyase reactions (1978), Arch. Biochem. Biophys., 190, 553-559.
[Stulen 1979] Stulen, I.; Israelstam, G.F.; Oaks, A. Enzymes of asparagine synthesis in maize roots (1979), Planta, 146, 237-241.
[Manning 1986] Manning, K. Ethylene production and beta-cyanoalanine synthase activity in carnation flowers (1986), Planta, 168, 61-66.
[Nahrstedt 1986] Nahrstedt, A.; Davis, R.H. (R) Mandelonitrile and prunasin, the sources of hydrogen cyanide in all stages of Paropsis atomaria (Coleoptera: Chysomelidae) (1986), Z. Naturforsch. C, 41, 928-934.
[Selmar 1988] Selmar, D.; Lieberei, R.; Biehl, B. Mobilization and utilization of cyanogenic glycosides (1988), Plant Physiol., 86, 711-716.
[Yip 1988] Yip, W.K.; Yang, S.F. Cyanide metabolism in relation to ethylene prodution in plant tissues (1988), Plant Physiol., 88, 473-476.
[Wen 1997] Wen, J.Q.; Huang, G.; Liang, W.S.; Liang, H.G. Increase of HCN and beta-cyanoalanine synthase activity during ageing of potato tuber slices (1997), Plant Sci., 125, 147-151.
[Meyers. 1991] Meyers., D.M.; Ahmad, S. Link between L-3-cyanoalanine synthase activity and differential cyanide sensitivity of insects (1991), Biochim. Biophys. Acta, 1075, 195-197.
[Maruyama 1998] Maruyama, A.; Ishizawa, K.; Takagi, T.; Esashi, Y. Cytosolic beta-cyanoalanine synthase activity attributed to cysteine synthases in cocklebur seeds. Purification and characterization of cytosolic cysteine synthases (1998), Plant Cell Physiol., 39, 671-680.
[Hasegawa 1995] Hasegawa, R.; Maruyama, A.; Nakaya, M.; Tsuda, S.; Esashi, Y. The presence of two types of beta-cyanoalanine synthase in germinating seeds and their response to ethylene (1995), Physiol. Plant., 93, 713-718.
[Warrilow 2000] Warrilow, A.G.S.; Hawkesford, M.J. Cysteine synthase (O-acetylserine (thiol) lyase) substrate specificities classify the mitochondrial isoform as a cyanoalanine synthase (2000), J. Exp. Bot., 51, 985-993.
[Maruyama 2001] Maruyama, A.; Saito, K.; Ishizawa, K. beta-Cyanoalanine synthase and cysteine synthase from potato: molecular cloning, biochemical characterization, and spatial and hormonal regulation (2001), Plant Mol. Biol., 46, 749-760.
[Omura 2003] Omura, H.; Kuroda, M.; Kobayashi, M.; Shimizu, S.; Yoshida, T.; Nagasawa, T. Purification, characterization and gene cloning of thermostable O-acetyl-L-serine sulfhydrylase forming b-cyano-L-alanine (2003), J. Biosci. Bioeng., 95, 470-475.
[Warrilow 2002] Warrilow, A.G.; Hawkesford, M.J. Modulation of cyanoalanine synthase and O-acetylserine (thiol) lyases A and B activity by beta-substituted alanyl and anion inhibitors (2002), J. Exp. Bot., 53, 439-445.
[Maruyama 2000] Maruyama, A.; Ishizawa, K.; Takagi, T. Purification and characterization of beta-cyanoalanine synthase and cysteine synthases from potato tubers: are beta-cyanoalanine synthase and mitochondrial cysteine synthase same enzyme? (2000), Plant Cell Physiol., 41, 200-208.
[Yamaguchi 2000] Yamaguchi, Y.; Nakamura, T.; Kusano, T.; Sano, H. Three Arabidopsis genes encoding proteins with differential activities for cysteine synthase and beta-cyanoalanine synthase (2000), Plant Cell Physiol., 41, 465-476.
[Hatzfeld 2000] Hatzfeld, Y.; Maruyama, A.; Schmidt, A.; Noji, M.; Ishizawa, K.; Saito, K. beta-Cyanoalanine synthase is a mitochondrial cysteine synthase-like protein in spinach and Arabidopsis (2000), Plant Physiol., 123, 1163-1171.
[Liang 2001] Liang, W.S.; Li, D.B. The two b-cyanoalanine synthase isozymes of tobacco showed different antioxidative abilities (2001), Plant Sci., 161, 1171-1177.
[Liang 2003] Liang, W.S. Drought stress increases both cyanogenesis and b-cyanoalanine synthase activity in tobacco (2003), Plant Sci., 165, 1109-1115.
[Abdallah 2006] Abdallah, I.; Fischer, A.J.; Elmore, C.L.; Saltveit, M.E.; Zaki, M. Mechanism of resistance to quinclorac in smooth crabgrass (Digitaria ischaemum) (2006), Pestic. Biochem. Physiol., 84, 38-48.
[Ogunlabi 2007] Ogunlabi, O.O.; Agboola, F.K. A soluble beta-cyanoalanine synthase from the gut of the variegated grasshopper Zonocerus variegatus (L.) (2007), Insect Biochem. Mol. Biol., 37, 72-79.
[Takahashi 2006] Takahashi, H.; Ishihara, T.; Hase, S.; Chiba, A.; Nakaho, K.; Arie, T.; Teraoka, T.; Iwata, M.; Tugane, T.; Shibata, D.; Takenaka, S. Beta-cyanoalanine synthase as a molecular marker for induced resistance by fungal glycoprotein elicitor and commercial plant activators (2006), Phytopathology, 96, 908-916.
[Han 2007] Han, S.E.; Seo, Y.S.; Kim, D.; Sung, S.K.; Kim, W.T. Expression of MdCAS1 and MdCAS2, encoding apple beta-cyanoalanine synthase homologs, is concomitantly induced during ripening and implicates MdCASs in the possible role of the cyanide detoxification in Fuji apple (Malus domestica Borkh.) fruits (2007), Plant Cell Rep., 26, 1321-1331.
[Lai 2009] Lai, K.W.; Yau, C.P.; Tse, Y.C.; Jiang, L.; Yip, W.K. Heterologous expression analyses of rice OsCAS in Arabidopsis and in yeast provide evidence for its roles in cyanide detoxification rather than in cysteine synthesis in vivo (2009), J. Exp. Bot., 60, 993-1008.
[Chon 2008] Chon, N.M.; Nishikawa-Koseki, N.; Takeuchi, Y.; Abe, H. Role of ethylene in abnormal shoot growth induced by high concentration of brassinolide in rice seedlings (2008), J. Pestic. Sci., 33, 67-72.
[Gupta 2010] Gupta, N.; Balomajumder, C.; Agarwal, V. Enzymatic mechanism and biochemistry for cyanide degradation: A review (2010), J. Hazard. Mater., 176, 1-13.
[Kongsawadworakul 2009] Kongsawadworakul, P.; Viboonjun, U.; Romruensukharom, P.; Chantuma, P.; Ruderman, S.; Chrestin, H. The leaf, inner bark and latex cyanide potential of Hevea brasiliensis: evidence for involvement of cyanogenic glucosides in rubber yield (2009), Phytochemistry, 70, 730-739.
[Machingura 2010] Machingura, M.; Ebbs, S. Increased ?-cyanoalanine synthase and asparaginase activity in nitrogen-deprived wheat exposed to cyanide (2010), J. Plant Nutr. Soil Sci., 173, 808-810.
[Garcia 2010] Garcia, I.; Castellano, J.M.; Vioque, B.; Solano, R.; Gotor, C.; Romero, L.C. Mitochondrial beta-cyanoalanine synthase is essential for root hair formation in Arabidopsis thaliana (2010), Plant Cell, 22, 3268-3279.
[Marrero-Degro 2011] Marrero-Degro, J.; Marcano-Velazquez, J.; Siritunga, D. Isolation and Characterization of novel beta-cyanoalanine synthase and cysteine synthase genes from cassava (2011), Plant Mol. Biol. Rep., 29, 514-524.
[Yu 2012] Yu, X.Z.; Lu, P.C.; Yu, Z. On the role of beta-cyanoalanine synthase (CAS) in metabolism of free cyanide and ferri-cyanide by rice seedlings (2012), Ecotoxicology, 21, 548-556.
[Wybouw 2014] Wybouw, N.; Dermauw, W.; Tirry, L.; Stevens, C.; Grbic, M.; Feyereisen, R.; Van Leeuwen, T. A gene horizontally transferred from bacteria protects arthropods from host plant cyanide poisoning (2014), eLife, 3, e02365.
[Yi 2012] Yi, H.; Juergens, M.; Jez, J.M. Structure of soybean beta-cyanoalanine synthase and the molecular basis for cyanide detoxification in plants (2012), Plant Cell, 24, 2696-2706.
[Garcia 2014] Garcia, I.; Gotor, C.; Romero, L.C. Beyond toxicity: A regulatory role for mitochondrial cyanide (2014), Plant Signal. Behav., 9, e27612.
[Stauber 2012] Stauber, E.J.; Kuczka, P.; van Ohlen, M.; Vogt, B.; Janowitz, T.; Piotrowski, M.; Beuerle, T.; Wittstock, U. Turning the mustard oil bomb into a cyanide bomb: aromatic glucosinolate metabolism in a specialist insect herbivore (2012), PLoS ONE, 7, e35545.
[van Ohlen 2016] van Ohlen, M.; Herfurth, A.M.; Kerbstadt, H.; Wittstock, U. Cyanide detoxification in an insect herbivore Molecular identification of beta-cyanoalanine synthases from Pieris rapae (2016), Insect Biochem. Mol. Biol., 70, 99-110 .
[Herfurth 2017] Herfurth, A.; Van Ohlen, M.; Wittstock, U. beta-Cyanoalanine synthases and their possible role in pierid host plant adaptation (2017), Insects, 8, 62 .